Molecular mechanisms of HPV E6/E7 carcinogenesis
HPV-specific innovations and controversies in therapeutic strategies for HPV-associated oropharyngeal carcinoma. Yulun He, et al. Front Immunol. 2026 Jun 01;17(NA). PMC13265459, F3

Molecular mechanisms of HPV E6/E7 carcinogenesis. This figure illustrates the core oncogenic mechanisms driven by high-risk HPV oncoproteins. Left (p53 Pathway & Genomic Instability): The HPV E6 oncoprotein recruits the cellular ubiquitin ligase E6AP to form a complex with the tumor suppressor p53, leading to its ubiquitination and degradation via the 26S proteasome. The loss of p53 abrogates apoptosis and impairs DNA repair, resulting in genomic instability. Top (PI3K/Akt/mTOR Pathway): HPV-positive tumors frequently harbor PIK3CA mutations and exhibit upregulated RTK signaling, which activates the PI3K/Akt/mTOR pathway. This cascade promotes metabolic reprogramming and enhances cell proliferation. Right (pRb/E2F Pathway): The HPV E7 oncoprotein binds to and inactivates the pRb, releasing E2F transcription factors to drive aberrant cell cycle entry into the S phase. The inactivation of pRb triggers a compensatory feedback upregulation of p16INK4a. While widely utilized as a clinical surrogate biomarker for HPV-associated disease, it is not exclusively specific for transcriptionally active HPV
